Amara2013 - PCNA ubiquitylation in the activation of PRR pathway (BioModels BIOMD0000000475)

Organism: Saccharomyces cerevisiae
Publication: PMID 23514624
Annotated as: GO:0006301

Mechanistic model of the Post-Replication Repair (PRR), the pathway involved in the bypass of DNA lesions induced by sunlight exposure and UV radiation. PRR acts through two different mechanisms, activated by mono- and poly-ubiquitylation of the DNA sliding clamp, called Proliferating Cell Nuclear Antigen (PCNA). This model has been defined according to the stochastic formulation of chemical kinetics [Gillespie DT, J Phys Chem 1977, 81(25):2340-2361], which requires to specify the set of molecular species occurring in the pathway and their respective interactions, formally described as a set of biochemical reactions. The volume considered for this system is 1.666667e-17L; this value can be used to convert the model into the deterministic formulation.

Compartments: compartment (size 1) GO:0005623

Species
- L: symbol species_1; initial 1001; GO:0035861
- PCNA: symbol species_2; initial 7480; UniProt P15873 POL30
- PCNAon: symbol species_3; initial 0; UniProt P15873 POL30
- Rad18:Rad18: symbol species_4; initial 0; UniProt P10862 RAD18
- Rad18: symbol species_5; initial 206; UniProt P10862 RAD18
- Rad6: symbol species_6; initial 194; UniProt P06104 RAD6
- Rad6U: symbol species_7; initial 0; UniProt P06104 RAD6; GO:0006513
- U: symbol species_8; initial 8698; UniProt P0CG63 UBI4
- Rad18:Rad18:PCNAon: symbol species_9; initial 0; UniProt P10862 RAD18; UniProt P15873 POL30
- Rad18:Rad18:PCNAon:Rad6U: symbol species_10; initial 0; UniProt P10862 RAD18; UniProt P15873 POL30; UniProt P06104 RAD6; GO:0006513
- Rad18:Rad18:PCNAonU: symbol species_11; initial 0; UniProt P10862 RAD18; UniProt P15873 POL30; GO:0006513
- PCNAonU: symbol species_12; initial 0; UniProt P15873 POL30; GO:0006513
- Rad5: symbol species_13; initial 1520; UniProt P32849 RAD5
- Rad5:PCNAonU: symbol species_14; initial 0; UniProt P32849 RAD5; UniProt P15873 POL30; GO:0006513
- Ubc13U:Mms2: symbol species_15; initial 0; UniProt P52490 UBC13; UniProt P53152 MMS2; GO:0006513
- Ubc13U:Mms2:Rad5:PCNAonU: symbol species_16; initial 0; UniProt P52490 UBC13; UniProt P53152 MMS2; UniProt P32849 RAD5; UniProt P15873 POL30
- Rad5:PCNAonU:U: symbol species_17; initial 0; UniProt P32849 RAD5; UniProt P15873 POL30
- Ubc13:Mms2: symbol species_18; initial 193; UniProt P53152 MMS2; UniProt P52490 UBC13
- PCNAonU:U: symbol species_19; initial 0; UniProt P15873 POL30; UniProt P0CG63 UBI4
- Ubc13U:Mms2:Rad5:PCNAonU:U: symbol species_20; initial 0; UniProt P15873 POL30; UniProt P0CG63 UBI4; UniProt P53152 MMS2; UniProt P52490 UBC13; UniProt P32849 RAD5; GO:0000209
- Rad5:PCNAonU:U:U: symbol species_21; initial 0; UniProt P32849 RAD5; UniProt P15873 POL30; GO:0000209
- PCNAonU:U:U: symbol species_22; initial 0; GO:0000209; UniProt P15873 POL30
- PCNAoff: symbol species_23; initial 0; UniProt P15873 POL30

Reactions
1. r01: PCNA + L => PCNAon
   modifiers: PCNA, L
   rate = compartment_1 * k1 * species_2 * species_1
   with k1 = 1.5e-08
   GO:0016567
2. r02: 2 Rad18 => Rad18:Rad18
   modifier: Rad18
   rate = compartment_1 * k1 * species_5^2
   with k1 = 0.01
   GO:0042803
3. r03: Rad18:Rad18 => 2 Rad18
   modifier: Rad18:Rad18
   rate = compartment_1 * k1 * species_4
   with k1 = 1000
   GO:0043241
4. r04: Rad6 + U => Rad6U
   modifiers: Rad6, U
   rate = compartment_1 * k1 * species_6 * species_8
   with k1 = 2.5e-07
   GO:0016567
5. r05: PCNAon + Rad18:Rad18 => Rad18:Rad18:PCNAon
   modifiers: PCNAon, Rad18:Rad18
   rate = compartment_1 * k1 * species_3 * species_4
   with k1 = 100000
   GO:0006461
6. r06: Rad18:Rad18:PCNAon => PCNAon + Rad18:Rad18
   modifier: Rad18:Rad18:PCNAon
   rate = compartment_1 * k1 * species_9
   with k1 = 1000
   GO:0043241
7. r07: Rad6U + Rad18:Rad18:PCNAon => Rad18:Rad18:PCNAon:Rad6U
   modifiers: Rad6U, Rad18:Rad18:PCNAon
   rate = compartment_1 * k1 * species_7 * species_9
   with k1 = 0.0351
   GO:0006461
8. r08: Rad18:Rad18:PCNAon:Rad6U => Rad6U + Rad18:Rad18:PCNAon
   modifier: Rad18:Rad18:PCNAon:Rad6U
   rate = compartment_1 * k1 * species_10
   with k1 = 0.01
   GO:0043241
9. r09: Rad18:Rad18:PCNAon:Rad6U => Rad6 + Rad18:Rad18:PCNAonU
   modifier: Rad18:Rad18:PCNAon:Rad6U
   rate = compartment_1 * k1 * species_10
   with k1 = 0.01
   GO:0043241
10. r10: Rad18:Rad18:PCNAonU => Rad18:Rad18 + PCNAonU
   modifier: Rad18:Rad18:PCNAonU
   rate = compartment_1 * k1 * species_11
   with k1 = 1
   GO:0043241
11. r11: U + Ubc13:Mms2 => Ubc13U:Mms2
   modifiers: U, Ubc13:Mms2
   rate = compartment_1 * k1 * species_8 * species_18
   with k1 = 100000
   GO:0016567
12. r12: PCNAonU + Rad5 => Rad5:PCNAonU
   modifiers: PCNAonU, Rad5
   rate = compartment_1 * k1 * species_12 * species_13
   with k1 = 5e-06
   GO:0006461
13. r13: Rad5:PCNAonU => PCNAonU + Rad5
   modifier: Rad5:PCNAonU
   rate = compartment_1 * k1 * species_14
   with k1 = 0.005
   GO:0043241
14. r14: Rad5:PCNAonU + Ubc13U:Mms2 => Ubc13U:Mms2:Rad5:PCNAonU
   modifiers: Rad5:PCNAonU, Ubc13U:Mms2
   rate = compartment_1 * k1 * species_14 * species_15
   with k1 = 0.078
   GO:0006461
15. r15: Ubc13U:Mms2:Rad5:PCNAonU => Rad5:PCNAonU + Ubc13U:Mms2
   modifier: Ubc13U:Mms2:Rad5:PCNAonU
   rate = compartment_1 * k1 * species_16
   with k1 = 1e-10
   GO:0043241
16. r16: Ubc13U:Mms2:Rad5:PCNAonU => Ubc13:Mms2 + Rad5:PCNAonU:U
   modifier: Ubc13U:Mms2:Rad5:PCNAonU
   rate = compartment_1 * k1 * species_16
   with k1 = 0.05
17. r17: Rad5:PCNAonU:U => Rad5 + PCNAonU:U
   modifier: Rad5:PCNAonU:U
   rate = compartment_1 * k1 * species_17
   with k1 = 7.5e-06
   GO:0043241
18. r18: Rad5 + PCNAonU:U => Rad5:PCNAonU:U
   modifiers: Rad5, PCNAonU:U
   rate = compartment_1 * k1 * species_13 * species_19
   with k1 = 5e-06
   GO:0006461
19. r19: Ubc13U:Mms2 + Rad5:PCNAonU:U => Ubc13U:Mms2:Rad5:PCNAonU:U
   modifiers: Ubc13U:Mms2, Rad5:PCNAonU:U
   rate = compartment_1 * k1 * species_15 * species_17
   with k1 = 0.078
   GO:0006461
20. r20: Ubc13U:Mms2:Rad5:PCNAonU:U => Ubc13U:Mms2 + Rad5:PCNAonU:U
   modifier: Ubc13U:Mms2:Rad5:PCNAonU:U
   rate = compartment_1 * k1 * species_20
   with k1 = 1e-10
   GO:0043241
21. r21: Ubc13U:Mms2:Rad5:PCNAonU:U => Ubc13:Mms2 + Rad5:PCNAonU:U:U
   modifier: Ubc13U:Mms2:Rad5:PCNAonU:U
   rate = compartment_1 * k1 * species_20
   with k1 = 0.005
   GO:0043241
22. r22: Rad5:PCNAonU:U:U => Rad5 + PCNAonU:U:U
   modifier: Rad5:PCNAonU:U:U
   rate = compartment_1 * k1 * species_21
   with k1 = 0.005
   GO:0043241
23. r23: PCNAonU => U + PCNAoff
   modifier: PCNAonU
   rate = compartment_1 * k1 * species_12
   with k1 = 3e-08
   GO:0016579
24. r24: PCNAonU:U => 2 U + PCNAoff
   modifier: PCNAonU:U
   rate = compartment_1 * k1 * species_19
   with k1 = 0.0008
   GO:0016579
25. r25: PCNAonU:U:U => 3 U + PCNAoff
   modifier: PCNAonU:U:U
   rate = compartment_1 * k1 * species_22
   with k1 = 0.005
   GO:0016579

Rules and equations
- parameter_1 = species_12 + species_19 + species_22 + species_11 + species_14 + species_17 + species_21 + species_20 + species_16